Lysergic Acid Diethylamide
Homo sapiens, Comparative Toxicogenomics Database, MeSH D008238

Lysergic Acid Diethylamide binds to protein:
- HTR2B (PMID 29458138)
- HTR6 (PMID 21866910)

Interactions in context:
- 2-aminoindan analog inhibits the reaction [Lysergic Acid Diethylamide binds to HTR2B protein] (PMID 29458138)
- Lysergic Acid Diethylamide analog binds to and results in increased activity of HTR2B protein (PMID 14659797)
- N-Methyl-3,4-methylenedioxyamphetamine inhibits the reaction [Lysergic Acid Diethylamide binds to HTR2B protein] (PMID 29458138)
